Allethrins (part 2 of 4)
Rattus norvegicus, Comparative Toxicogenomics Database, MeSH D000487

- [cypermethrin co-treated with decamethrin co-treated with fenvalerate co-treated with cyhalothrin co-treated with Allethrins] results in decreased expression of FBLN5 protein (PMID 34896426)
- [cypermethrin co-treated with decamethrin co-treated with fenvalerate co-treated with cyhalothrin co-treated with Allethrins] results in increased expression of FEM1B protein (PMID 34896426)
- [cypermethrin co-treated with decamethrin co-treated with fenvalerate co-treated with cyhalothrin co-treated with Allethrins] results in decreased expression of FHL5 protein (PMID 34896426)
- [cypermethrin co-treated with decamethrin co-treated with fenvalerate co-treated with cyhalothrin co-treated with Allethrins] results in decreased expression of FLT1 protein (PMID 34896426)
- [cypermethrin co-treated with decamethrin co-treated with fenvalerate co-treated with cyhalothrin co-treated with Allethrins] results in decreased expression of FLT4 protein (PMID 34896426)
- [cypermethrin co-treated with decamethrin co-treated with fenvalerate co-treated with cyhalothrin co-treated with Allethrins] results in increased expression of FSHB protein (PMID 34896426)
- [fenvalerate co-treated with Allethrins co-treated with cypermethrin co-treated with decamethrin co-treated with cyhalothrin] results in increased expression of FSHB protein (PMID 36053783)
- [Allethrins co-treated with cyhalothrin co-treated with cypermethrin co-treated with decamethrin co-treated with fenvalerate] affects the expression of FSHR mRNA (PMID 33051911)
- [cypermethrin co-treated with decamethrin co-treated with fenvalerate co-treated with cyhalothrin co-treated with Allethrins] results in increased expression of FSHR mRNA (PMID 33396045, 34896426)
- [fenvalerate co-treated with Allethrins co-treated with cypermethrin co-treated with decamethrin co-treated with cyhalothrin] results in decreased expression of FSHR mRNA (PMID 36053783)
- [cypermethrin co-treated with decamethrin co-treated with fenvalerate co-treated with cyhalothrin co-treated with Allethrins] results in decreased expression of GARS1 protein (PMID 34896426)
- [Allethrins co-treated with cyhalothrin co-treated with cypermethrin co-treated with decamethrin co-treated with fenvalerate] affects the expression of GATA4 mRNA (PMID 33051911)
- [cypermethrin co-treated with decamethrin co-treated with fenvalerate co-treated with cyhalothrin co-treated with Allethrins] affects the expression of GATA4 mRNA (PMID 34896426)
- [fenvalerate co-treated with Allethrins co-treated with cypermethrin co-treated with decamethrin co-treated with cyhalothrin] results in decreased expression of GATA4 mRNA (PMID 36053783)
- [cypermethrin co-treated with decamethrin co-treated with fenvalerate co-treated with cyhalothrin co-treated with Allethrins] results in decreased expression of GC protein (PMID 34896426)
- [cypermethrin co-treated with decamethrin co-treated with fenvalerate co-treated with cyhalothrin co-treated with Allethrins] results in decreased expression of GCLC protein (PMID 34896426)
- [Allethrins co-treated with cyhalothrin co-treated with cypermethrin co-treated with decamethrin co-treated with fenvalerate] results in decreased expression of GDNF mRNA (PMID 33051911)
- [cypermethrin co-treated with decamethrin co-treated with fenvalerate co-treated with cyhalothrin co-treated with Allethrins] affects the expression of GDNF mRNA (PMID 34896426)
- [cypermethrin co-treated with decamethrin co-treated with fenvalerate co-treated with cyhalothrin co-treated with Allethrins] results in increased expression of GDNF mRNA (PMID 33396045)
- [Allethrins co-treated with cyhalothrin co-treated with cypermethrin co-treated with decamethrin co-treated with fenvalerate] results in decreased expression of GFRA1 mRNA (PMID 33051911)
- [cypermethrin co-treated with decamethrin co-treated with fenvalerate co-treated with cyhalothrin co-treated with Allethrins] results in decreased expression of GFRA1 mRNA (PMID 33396045, 34896426)
- [cypermethrin co-treated with decamethrin co-treated with fenvalerate co-treated with cyhalothrin co-treated with Allethrins] results in decreased expression of GIMAP8 protein (PMID 34896426)
- [cypermethrin co-treated with decamethrin co-treated with fenvalerate co-treated with cyhalothrin co-treated with Allethrins] results in decreased expression of GNL1 protein (PMID 34896426)
- [cypermethrin co-treated with decamethrin co-treated with fenvalerate co-treated with cyhalothrin co-treated with Allethrins] results in increased expression of GNRH1 protein (PMID 34896426)
- [cypermethrin co-treated with decamethrin co-treated with fenvalerate co-treated with cyhalothrin co-treated with Allethrins] results in decreased expression of GPHN protein (PMID 34896426)
- [cypermethrin co-treated with decamethrin co-treated with fenvalerate co-treated with cyhalothrin co-treated with Allethrins] affects the activity of GPT protein (PMID 35678313)
- [cypermethrin co-treated with decamethrin co-treated with fenvalerate co-treated with cyhalothrin co-treated with Allethrins] results in increased activity of GPT protein (PMID 33396045)
- [cypermethrin co-treated with decamethrin co-treated with fenvalerate co-treated with cyhalothrin co-treated with Allethrins] results in decreased expression of GRIA3 protein (PMID 34896426)
- [cypermethrin co-treated with decamethrin co-treated with fenvalerate co-treated with cyhalothrin co-treated with Allethrins] results in decreased expression of GRIK5 protein (PMID 34896426)
- [cypermethrin co-treated with decamethrin co-treated with fenvalerate co-treated with cyhalothrin co-treated with Allethrins] results in decreased expression of GRM1 protein (PMID 34896426)
- [cypermethrin co-treated with decamethrin co-treated with fenvalerate co-treated with cyhalothrin co-treated with Allethrins] results in decreased expression of GRM5 protein (PMID 34896426)
- [cypermethrin co-treated with decamethrin co-treated with fenvalerate co-treated with cyhalothrin co-treated with Allethrins] results in decreased expression of GRN protein (PMID 34896426)
- [cypermethrin co-treated with decamethrin co-treated with fenvalerate co-treated with cyhalothrin co-treated with Allethrins] results in decreased expression of GTF2I protein (PMID 34896426)
- [cypermethrin co-treated with decamethrin co-treated with fenvalerate co-treated with cyhalothrin co-treated with Allethrins] results in decreased expression of GUCY2E protein (PMID 34896426)
- [cypermethrin co-treated with decamethrin co-treated with fenvalerate co-treated with cyhalothrin co-treated with Allethrins] results in decreased expression of HADHA protein (PMID 34896426)
- [Allethrins co-treated with cyhalothrin co-treated with cypermethrin co-treated with decamethrin co-treated with fenvalerate] affects the expression of HDAC1 mRNA (PMID 33051911)
- [cypermethrin co-treated with decamethrin co-treated with fenvalerate co-treated with cyhalothrin co-treated with Allethrins] results in decreased expression of HDAC1 mRNA (PMID 33396045)
- [cypermethrin co-treated with decamethrin co-treated with fenvalerate co-treated with cyhalothrin co-treated with Allethrins] results in increased expression of HDAC1 mRNA (PMID 34896426)
- [Allethrins co-treated with cyhalothrin co-treated with cypermethrin co-treated with decamethrin co-treated with fenvalerate] affects the expression of HDAC10 mRNA (PMID 33051911)
- [cypermethrin co-treated with decamethrin co-treated with fenvalerate co-treated with cyhalothrin co-treated with Allethrins] results in decreased expression of HDAC10 mRNA (PMID 33396045, 34896426)
- [Allethrins co-treated with cyhalothrin co-treated with cypermethrin co-treated with decamethrin co-treated with fenvalerate] affects the expression of HDAC4 mRNA (PMID 33051911)
- [cypermethrin co-treated with decamethrin co-treated with fenvalerate co-treated with cyhalothrin co-treated with Allethrins] affects the expression of HDAC4 mRNA (PMID 33396045, 34896426)
- [fenvalerate co-treated with Allethrins co-treated with cypermethrin co-treated with decamethrin co-treated with cyhalothrin] results in decreased expression of HDAC4 mRNA (PMID 36053783)
- [cypermethrin co-treated with decamethrin co-treated with fenvalerate co-treated with cyhalothrin co-treated with Allethrins] affects the expression of HDC mRNA (PMID 34896426)
- [cypermethrin co-treated with decamethrin co-treated with fenvalerate co-treated with cyhalothrin co-treated with Allethrins] results in decreased expression of HIF1A mRNA (PMID 33396045)
- [cypermethrin co-treated with decamethrin co-treated with fenvalerate co-treated with cyhalothrin co-treated with Allethrins] results in increased expression of HIF1A mRNA (PMID 34896426)
- [cypermethrin co-treated with decamethrin co-treated with fenvalerate co-treated with cyhalothrin co-treated with Allethrins] results in decreased expression of HIF3A protein (PMID 34896426)
- [Allethrins co-treated with cyhalothrin co-treated with cypermethrin co-treated with decamethrin co-treated with fenvalerate] results in decreased expression of HMGCR mRNA (PMID 33051911)
- [cypermethrin co-treated with decamethrin co-treated with fenvalerate co-treated with cyhalothrin co-treated with Allethrins] affects the expression of HMGCR mRNA (PMID 34896426)
- [cypermethrin co-treated with decamethrin co-treated with fenvalerate co-treated with cyhalothrin co-treated with Allethrins] results in decreased expression of HMGCR mRNA (PMID 33396045)
- [fenvalerate co-treated with Allethrins co-treated with cypermethrin co-treated with decamethrin co-treated with cyhalothrin] results in increased expression of HMGCR mRNA (PMID 36053783)
- [Allethrins co-treated with cyhalothrin co-treated with cypermethrin co-treated with decamethrin co-treated with fenvalerate] results in decreased expression of HMGCS1 mRNA (PMID 33051911)
- [cypermethrin co-treated with decamethrin co-treated with fenvalerate co-treated with cyhalothrin co-treated with Allethrins] affects the expression of HMGCS1 mRNA (PMID 34896426)
- [cypermethrin co-treated with decamethrin co-treated with fenvalerate co-treated with cyhalothrin co-treated with Allethrins] results in decreased expression of HMGCS1 mRNA (PMID 33396045)
- [fenvalerate co-treated with Allethrins co-treated with cypermethrin co-treated with decamethrin co-treated with cyhalothrin] results in increased expression of HMGCS1 mRNA (PMID 36053783)
- [cypermethrin co-treated with decamethrin co-treated with fenvalerate co-treated with cyhalothrin co-treated with Allethrins] affects the expression of HMOX1 mRNA (PMID 34896426)
- [cypermethrin co-treated with decamethrin co-treated with fenvalerate co-treated with cyhalothrin co-treated with Allethrins] results in decreased expression of HMOX1 mRNA (PMID 33396045)
- [Allethrins co-treated with cyhalothrin co-treated with cypermethrin co-treated with decamethrin co-treated with fenvalerate] results in decreased expression of HP1BP3 mRNA (PMID 33051911)
- [cypermethrin co-treated with decamethrin co-treated with fenvalerate co-treated with cyhalothrin co-treated with Allethrins] affects the expression of HP1BP3 mRNA (PMID 34896426)
- [cypermethrin co-treated with decamethrin co-treated with fenvalerate co-treated with cyhalothrin co-treated with Allethrins] results in decreased expression of HP1BP3 mRNA (PMID 33396045)
- [Allethrins co-treated with cyhalothrin co-treated with cypermethrin co-treated with decamethrin co-treated with fenvalerate] results in decreased expression of HSD17B3 mRNA (PMID 33051911)
- [cypermethrin co-treated with decamethrin co-treated with fenvalerate co-treated with cyhalothrin co-treated with Allethrins] affects the expression of HSD17B3 mRNA (PMID 33396045, 34896426)
- [Allethrins co-treated with cyhalothrin co-treated with cypermethrin co-treated with decamethrin co-treated with fenvalerate] affects the expression of HSD3B1 mRNA (PMID 33051911)
- [cypermethrin co-treated with decamethrin co-treated with fenvalerate co-treated with cyhalothrin co-treated with Allethrins] affects the expression of HSD3B1 mRNA (PMID 34896426)
- [cypermethrin co-treated with decamethrin co-treated with fenvalerate co-treated with cyhalothrin co-treated with Allethrins] results in increased expression of HSD3B1 mRNA (PMID 33396045)
- [Allethrins co-treated with cyhalothrin co-treated with cypermethrin co-treated with decamethrin co-treated with fenvalerate] results in decreased expression of HSF2 mRNA (PMID 33051911)
- [cypermethrin co-treated with decamethrin co-treated with fenvalerate co-treated with cyhalothrin co-treated with Allethrins] affects the expression of HSF2 mRNA (PMID 34896426)
- [cypermethrin co-treated with decamethrin co-treated with fenvalerate co-treated with cyhalothrin co-treated with Allethrins] results in decreased expression of HSF2 mRNA (PMID 33396045)
- [cypermethrin co-treated with decamethrin co-treated with fenvalerate co-treated with cyhalothrin co-treated with Allethrins] results in decreased expression of HTRA4 protein (PMID 34896426)
- [cypermethrin co-treated with decamethrin co-treated with fenvalerate co-treated with cyhalothrin co-treated with Allethrins] results in decreased expression of IGSF9 protein (PMID 34896426)
- [Allethrins co-treated with cyhalothrin co-treated with cypermethrin co-treated with decamethrin co-treated with fenvalerate] results in decreased expression of INHBA mRNA (PMID 33051911)
- [cypermethrin co-treated with decamethrin co-treated with fenvalerate co-treated with cyhalothrin co-treated with Allethrins] affects the expression of INHBA mRNA (PMID 33396045)
- [cypermethrin co-treated with decamethrin co-treated with fenvalerate co-treated with cyhalothrin co-treated with Allethrins] results in increased expression of INHBA protein (PMID 34896426)
- [cypermethrin co-treated with decamethrin co-treated with fenvalerate co-treated with cyhalothrin co-treated with Allethrins] results in decreased expression of INSR protein (PMID 34896426)
- [cypermethrin co-treated with decamethrin co-treated with fenvalerate co-treated with cyhalothrin co-treated with Allethrins] results in decreased expression of INSRR protein (PMID 34896426)
- [cypermethrin co-treated with decamethrin co-treated with fenvalerate co-treated with cyhalothrin co-treated with Allethrins] results in decreased expression of INTS14 protein (PMID 34896426)
- [cypermethrin co-treated with decamethrin co-treated with fenvalerate co-treated with cyhalothrin co-treated with Allethrins] results in decreased expression of IQSEC3 protein (PMID 34896426)
- [cypermethrin co-treated with decamethrin co-treated with fenvalerate co-treated with cyhalothrin co-treated with Allethrins] results in decreased expression of ITPKC protein (PMID 34896426)
- [cypermethrin co-treated with decamethrin co-treated with fenvalerate co-treated with cyhalothrin co-treated with Allethrins] results in decreased expression of ITSN1 protein (PMID 34896426)
- [cypermethrin co-treated with decamethrin co-treated with fenvalerate co-treated with cyhalothrin co-treated with Allethrins] results in decreased expression of KBTBD8 protein (PMID 34896426)
- [cypermethrin co-treated with decamethrin co-treated with fenvalerate co-treated with cyhalothrin co-treated with Allethrins] results in decreased expression of KCNA5 protein (PMID 34896426)
- [cypermethrin co-treated with decamethrin co-treated with fenvalerate co-treated with cyhalothrin co-treated with Allethrins] results in decreased expression of KCNB2 protein (PMID 34896426)
- [cypermethrin co-treated with decamethrin co-treated with fenvalerate co-treated with cyhalothrin co-treated with Allethrins] results in decreased expression of KCNH3 protein (PMID 34896426)
- [cypermethrin co-treated with decamethrin co-treated with fenvalerate co-treated with cyhalothrin co-treated with Allethrins] results in decreased expression of KCNT1 protein (PMID 34896426)
- [cypermethrin co-treated with decamethrin co-treated with fenvalerate co-treated with cyhalothrin co-treated with Allethrins] results in decreased expression of KDM3A protein (PMID 34896426)
- [cypermethrin co-treated with decamethrin co-treated with fenvalerate co-treated with cyhalothrin co-treated with Allethrins] affects the expression of KISS1 protein (PMID 34896426)
- [fenvalerate co-treated with Allethrins co-treated with cypermethrin co-treated with decamethrin co-treated with cyhalothrin] results in increased expression of KISS1 protein (PMID 36053783)
- [Allethrins co-treated with cyhalothrin co-treated with cypermethrin co-treated with decamethrin co-treated with fenvalerate] results in decreased expression of KITLG mRNA (PMID 33051911)
- [cypermethrin co-treated with decamethrin co-treated with fenvalerate co-treated with cyhalothrin co-treated with Allethrins] affects the expression of KITLG mRNA (PMID 34896426)
- [cypermethrin co-treated with decamethrin co-treated with fenvalerate co-treated with cyhalothrin co-treated with Allethrins] results in increased expression of KITLG mRNA (PMID 33396045)
- [cypermethrin co-treated with decamethrin co-treated with fenvalerate co-treated with cyhalothrin co-treated with Allethrins] results in decreased expression of KLF4 mRNA (PMID 33396045)
- [cypermethrin co-treated with decamethrin co-treated with fenvalerate co-treated with cyhalothrin co-treated with Allethrins] results in decreased expression of L3MBTL2 protein (PMID 34896426)
- [cypermethrin co-treated with decamethrin co-treated with fenvalerate co-treated with cyhalothrin co-treated with Allethrins] results in decreased expression of LCT protein (PMID 34896426)
- [cypermethrin co-treated with decamethrin co-treated with fenvalerate co-treated with cyhalothrin co-treated with Allethrins] results in decreased expression of LEF1 protein (PMID 34896426)
- [cypermethrin co-treated with decamethrin co-treated with fenvalerate co-treated with cyhalothrin co-treated with Allethrins] results in decreased expression of LEPR protein (PMID 34896426)
- [cypermethrin co-treated with decamethrin co-treated with fenvalerate co-treated with cyhalothrin co-treated with Allethrins] results in decreased expression of LHB protein (PMID 34896426)
- [fenvalerate co-treated with Allethrins co-treated with cypermethrin co-treated with decamethrin co-treated with cyhalothrin] results in decreased expression of LHB protein (PMID 36053783)
- [Allethrins co-treated with cyhalothrin co-treated with cypermethrin co-treated with decamethrin co-treated with fenvalerate] affects the expression of LHCGR mRNA (PMID 33051911)
- [cypermethrin co-treated with decamethrin co-treated with fenvalerate co-treated with cyhalothrin co-treated with Allethrins] results in decreased expression of LHCGR mRNA (PMID 34896426)
- [cypermethrin co-treated with decamethrin co-treated with fenvalerate co-treated with cyhalothrin co-treated with Allethrins] results in increased expression of LHCGR mRNA (PMID 33396045)
- [fenvalerate co-treated with Allethrins co-treated with cypermethrin co-treated with decamethrin co-treated with cyhalothrin] results in decreased expression of LHR mRNA (PMID 36053783)
- [cypermethrin co-treated with decamethrin co-treated with fenvalerate co-treated with cyhalothrin co-treated with Allethrins] results in decreased expression of LPAR3 protein (PMID 34896426)
- [cypermethrin co-treated with decamethrin co-treated with fenvalerate co-treated with cyhalothrin co-treated with Allethrins] results in decreased expression of LPP protein (PMID 34896426)
- [cypermethrin co-treated with decamethrin co-treated with fenvalerate co-treated with cyhalothrin co-treated with Allethrins] results in decreased expression of LRRC8C protein (PMID 34896426)
- [cypermethrin co-treated with decamethrin co-treated with fenvalerate co-treated with cyhalothrin co-treated with Allethrins] results in decreased expression of LTBP2 protein (PMID 34896426)
- [cypermethrin co-treated with decamethrin co-treated with fenvalerate co-treated with cyhalothrin co-treated with Allethrins] results in decreased expression of MAGI2 protein (PMID 34896426)
- [cypermethrin co-treated with decamethrin co-treated with fenvalerate co-treated with cyhalothrin co-treated with Allethrins] results in increased expression of MAMDC4 protein (PMID 34896426)
- [cypermethrin co-treated with decamethrin co-treated with fenvalerate co-treated with cyhalothrin co-treated with Allethrins] results in decreased expression of MAN1B1 protein (PMID 34896426)
- [cypermethrin co-treated with decamethrin co-treated with fenvalerate co-treated with cyhalothrin co-treated with Allethrins] results in decreased expression of MAN2C1 protein (PMID 34896426)
- [cypermethrin co-treated with decamethrin co-treated with fenvalerate co-treated with cyhalothrin co-treated with Allethrins] results in decreased expression of MAP3K1 protein (PMID 34896426)
- [cypermethrin co-treated with decamethrin co-treated with fenvalerate co-treated with cyhalothrin co-treated with Allethrins] results in decreased expression of MARK1 protein (PMID 34896426)
- [cypermethrin co-treated with decamethrin co-treated with fenvalerate co-treated with cyhalothrin co-treated with Allethrins] results in decreased expression of MAST1 protein (PMID 34896426)
- [cypermethrin co-treated with decamethrin co-treated with fenvalerate co-treated with cyhalothrin co-treated with Allethrins] results in decreased expression of MCM9 protein (PMID 34896426)
- [cypermethrin co-treated with decamethrin co-treated with fenvalerate co-treated with cyhalothrin co-treated with Allethrins] results in decreased expression of MCMDC2 protein (PMID 34896426)
- [cypermethrin co-treated with decamethrin co-treated with fenvalerate co-treated with cyhalothrin co-treated with Allethrins] affects the expression of MDGA2 protein (PMID 34896426)
- [cypermethrin co-treated with decamethrin co-treated with fenvalerate co-treated with cyhalothrin co-treated with Allethrins] results in decreased expression of MED23 protein (PMID 34896426)
- [cypermethrin co-treated with decamethrin co-treated with fenvalerate co-treated with cyhalothrin co-treated with Allethrins] results in decreased expression of MLEC protein (PMID 34896426)
- [cypermethrin co-treated with decamethrin co-treated with fenvalerate co-treated with cyhalothrin co-treated with Allethrins] results in decreased expression of MMEL1 protein (PMID 34896426)
- [cypermethrin co-treated with decamethrin co-treated with fenvalerate co-treated with cyhalothrin co-treated with Allethrins] results in decreased expression of MRC2 protein (PMID 34896426)
- [cypermethrin co-treated with decamethrin co-treated with fenvalerate co-treated with cyhalothrin co-treated with Allethrins] results in decreased expression of MYLIP protein (PMID 34896426)
- [cypermethrin co-treated with decamethrin co-treated with fenvalerate co-treated with cyhalothrin co-treated with Allethrins] results in decreased expression of MYO1A protein (PMID 34896426)
- [cypermethrin co-treated with decamethrin co-treated with fenvalerate co-treated with cyhalothrin co-treated with Allethrins] results in increased expression of NBR1 protein (PMID 34896426)
- [Allethrins co-treated with cyhalothrin co-treated with cypermethrin co-treated with decamethrin co-treated with fenvalerate] results in decreased expression of NCOA7 mRNA (PMID 33051911)
- [cypermethrin co-treated with decamethrin co-treated with fenvalerate co-treated with cyhalothrin co-treated with Allethrins] results in decreased expression of NCOA7 mRNA (PMID 33396045, 34896426)
- [fenvalerate co-treated with Allethrins co-treated with cypermethrin co-treated with decamethrin co-treated with cyhalothrin] results in decreased expression of NCOA7 mRNA (PMID 36053783)
- [cypermethrin co-treated with decamethrin co-treated with fenvalerate co-treated with cyhalothrin co-treated with Allethrins] affects the expression of NFE2L2 mRNA (PMID 34896426)
- [cypermethrin co-treated with decamethrin co-treated with fenvalerate co-treated with cyhalothrin co-treated with Allethrins] results in decreased expression of NFE2L2 mRNA (PMID 33396045)
- [cypermethrin co-treated with decamethrin co-treated with fenvalerate co-treated with cyhalothrin co-treated with Allethrins] results in decreased expression of NLK protein (PMID 34896426)
- [cypermethrin co-treated with decamethrin co-treated with fenvalerate co-treated with cyhalothrin co-treated with Allethrins] results in decreased expression of NOC4L protein (PMID 34896426)
- [cypermethrin co-treated with decamethrin co-treated with fenvalerate co-treated with cyhalothrin co-treated with Allethrins] results in decreased expression of NPL protein (PMID 34896426)
- [cypermethrin co-treated with decamethrin co-treated with fenvalerate co-treated with cyhalothrin co-treated with Allethrins] results in decreased expression of NPR2 protein (PMID 34896426)
